Olfr970 (MGI:MGI:3030804)
GO-CAM causal activity model. Organism: Mus musculus.

Annotated activities:
- Or8g37 acts causally upstream of or within G protein-coupled receptor signaling pathway [sequence alignment: PMID 14611657]
- Or8g37 acts causally upstream of or within sensory perception of smell [sequence alignment: PMID 14611657]
- Or8g37 has olfactory receptor activity [sequence alignment: PMID 14611657]
Other statements:
- Or8g37 (located in membrane) [sequence alignment: PMID 14611657]